Purine nucleotide biosynthesis
The antibiotic potential of prokaryotic IMP dehydrogenase inhibitors. Lizbeth Hedstrom, et al. Curr Med Chem. ;18(13):1909-1918. PMC5036587, F1

Purine nucleotide biosynthesis. (A) The commonly occurring guanine nucleotide biosynthetic and salvage reactions are shown, as is the adenine nucleotide biosynthetic pathway. The IMPDH reaction is boxed. R5P, ribose 5′-monophosphate; NK, nucleoside kinase; HPRT, hypoxanthine phosphoribosyl transferase; XPRT, xanthine phosphoribosyl transferase; GPRT, guanine phosphoribosyl transferase; GMPR, guanosine 5′-monophosphate reductase; ADSS, adenylosuccinate synthetase; ADSL, adenylosuccinate lyase. (B) Structures of drugs that target IMPDH.

Automatic matches of the figure's words to Mus musculus gene names (unchecked): Adsl, Gmps, Hc, oh
